Pathway figure: Metabolic correlation network
Paper: The Acetate Pathway Supports Flavonoid and Lipid Biosynthesis in Arabidopsis. Leonardo Perez de Souza, et al. Plant Physiol. 2020 Feb;182(2):857-869. PMC6997690, F6

Caption: Metabolic correlation network. The correlation matrix was computed using the R package Hmisc and represented using cytoscape v3.6.1 (). Nodes represent metabolites and edges represent pairs of metabolites with a Spearman rank correlation above an absolute threshold of 0.5. The node color code indicates the different metabolite classes in the figure. Edge colors represent positive (blue) and negative (red) correlation coefficients between the pairs of metabolites.
